# Nifurpirinol (USAN)
KEGG drug D02513
Also called: Furanace (TN)

Properties:
- Formula: C12H10N2O4
- Exact mass: 246.0641
- Mol weight: 246.2188

Efficacy:
- Antibacterial

Class:
- Antibacterial
- DG01553  5-Nitrofuran antibacterial

Classification:
- Drug groups > Antibacterial > DG01553  5-Nitrofuran antibacterial
- Antimicrobials > Antibacterials > Bactericidal action > 5-Nitrofurans

Comment:
- 5-Nitrofuran derivative

Cross-references:
- CAS: 13411-16-0
- PubChem: 17396687
- LigandBox: D02513
- NIKKAJI: J8.109D
